RHEA:82899: 3'-iodo-L-thyronine + iodide + A + H(+) = 3',5'-diiodo-L-thyronine + AH2

Participants:
- 3'-iodo-L-thyronine [3'-iodo-L-thyronine zwitterion]: CHEBI:232695; formula C15H14INO4, charge 0; SMILES [NH3+][C@@H](Cc1ccc(Oc2ccc(O)c(I)c2)cc1)C(=O)[O-]
- iodide: CHEBI:16382; formula I, charge -1; SMILES [I-]
- A [hydrogen acceptor]: CHEBI:13193; formula R, charge 0; SMILES *
- H(+) [hydron]: CHEBI:15378; formula H, charge 1; SMILES [H+]
- 3',5'-diiodo-L-thyronine: CHEBI:195762; formula C15H13I2NO4, charge 0; SMILES [NH3+][C@@H](Cc1ccc(Oc2cc(I)c(O)c(I)c2)cc1)C(=O)[O-]
- AH2 [hydrogen donor]: CHEBI:17499; formula H2R, charge 0; SMILES [H]*[H]
Reaction SMILES (left to right): [NH3+][C@@H](CC1=CC=C(OC2=CC=C(O)C(I)=C2)C=C1)C(=O)[O-].[I-].*.[H+]>>[NH3+][C@@H](CC1=CC=C(OC2=CC(I)=C(O)C(I)=C2)C=C1)C(=O)[O-].[H]*[H]
Status: approved, chemically balanced.
Cross-references: MetaCyc RXN-12037

Enzymes curated in Swiss-Prot (20 proteins, 15 organisms):
- Homo sapiens (Human): DIO1, Type I iodothyronine deiodinase (P49895; physiological direction right-to-left; experimental; PMID:18821722); DIO2, Type II iodothyronine deiodinase (Q92813; physiological direction right-to-left; experimental; PMID:18821722)
- Aquarana catesbeiana (American bullfrog) (Rana catesbeiana): dio2, Type II iodothyronine deiodinase (P49896; physiological direction right-to-left; by similarity)
- Bos taurus (Bovine): DIO2, Type II iodothyronine deiodinase (Q5I3B2; physiological direction right-to-left; by similarity)
- Canis lupus familiaris (Dog) (Canis familiaris): DIO1, Type I iodothyronine deiodinase (P49894; physiological direction right-to-left; by similarity)
- Felis catus (Cat) (Felis silvestris catus): DIO1, Type I iodothyronine deiodinase (Q6V915; physiological direction right-to-left; by similarity)
- Fundulus heteroclitus (Killifish) (Mummichog): dio2, Type II iodothyronine deiodinase (P79747; physiological direction right-to-left; by similarity)
- Gallus gallus (Chicken): DIO1, Type I iodothyronine deiodinase (O42411; physiological direction right-to-left; by similarity); DIO2, Type II iodothyronine deiodinase (Q9IAX2; physiological direction right-to-left; by similarity)
- Mus musculus (Mouse): Dio1, Type I iodothyronine deiodinase (Q61153; physiological direction right-to-left; by similarity); Dio2, Type II iodothyronine deiodinase (Q9Z1Y9; physiological direction right-to-left; by similarity)
- Neoceratodus forsteri (Australian lungfish) (Ceratodus forsteri): dio2, Type II iodothyronine deiodinase (Q8UVX8; physiological direction right-to-left; by similarity)
- Oryctolagus cuniculus (Rabbit): DIO1, Type I iodothyronine deiodinase (A4GT88; physiological direction right-to-left; by similarity)
- Petromyzon marinus (Sea lamprey): dio2, Type II iodothyronine deiodinase (L7WGA7; physiological direction right-to-left; by similarity)
- Rattus norvegicus (Rat): Dio1, Type I iodothyronine deiodinase (P24389; physiological direction right-to-left; by similarity); Dio2, Type II iodothyronine deiodinase (P70551; physiological direction right-to-left; by similarity)
- Suncus murinus (Asian house shrew) (Musk shrew): DIO1, Type I iodothyronine deiodinase (Q95N00; physiological direction right-to-left; by similarity)
- Sus scrofa (Pig): DIO2, Type II iodothyronine deiodinase (Q6QN12; physiological direction right-to-left; by similarity); DIO1, Type I iodothyronine deiodinase (Q6QN13; physiological direction right-to-left; by similarity)
- Xenopus laevis (African clawed frog): dio1, Type I iodothyronine deiodinase (Q2QEI3; physiological direction right-to-left; by similarity)

Literature: PMID:7407247, PMID:7227308, PMID:18821722
